D-aspartate:2-oxoglutarate aminotransferase
KEGG reaction R05053

Equation
D-Aspartate + (4R)-4-Hydroxy-2-oxoglutarate <=> Oxaloacetate + L-erythro-4-Hydroxyglutamate

Compounds
- Oxaloacetate (C00036, C4H4O5)
- D-Aspartate (C00402, C4H7NO4)
- (4R)-4-Hydroxy-2-oxoglutarate (C05946, C5H6O6)
- L-erythro-4-Hydroxyglutamate (C05947, C5H9NO5)

Substrate-product pairs
- Oxaloacetate / D-Aspartate (RC00006)
- (4R)-4-Hydroxy-2-oxoglutarate / L-erythro-4-Hydroxyglutamate (RC00006)

Pathways
- Arginine and proline metabolism (map00330)
- Metabolic pathways (map01100)

Enzymes
- D-amino-acid transaminase (EC 2.6.1.21)

Orthologs
- D-alanine transaminase (dat, K00824)
